MIBiG BGC0000484: glycocin F

Organism: Lactobacillus plantarum (NCBI taxon 1590)
Biosynthetic class: ribosomal, unmodified
Locus: GU552553.1
Annotation: completeness unknown, quality questionable.

Compounds
- glycocin F: bioactivity: antibacterial

Genes, in cluster order
- gccI (ADV57359.1; 98 aa, + strand): hypothetical protein
- gccH (ADV57360.1; 118 aa, - strand): hypothetical protein
- gccA (ADV57361.1; 422 aa, + strand): UDP-GlcNAc glycosyltransferase family 2. predicted role: biosynthetic, additional; domains Glycos_transf_2
- gccB (ADV57362.1; 702 aa, + strand): bacteriocin ABC transporter of glycocin F. predicted role: transport; domains Peptidase_C39
- gccC (ADV57363.1; 139 aa, + strand): hypothetical protein
- gccD (ADV57364.1; 177 aa, + strand): hypothetical protein
- gccE (ADV57365.1; 258 aa, + strand): putative LytTR response regulator
- gccF (ADV57366.1; 64 aa, + strand): prebacteriocin glycocin F. predicted role: biosynthetic; domains glycocin

References: PMID 21251913